Pathway figure: Pathogen recognition systems
Paper: Viral Infection: A Potent Barrier to Transplantation Tolerance. David M. Miller, et al. Clin Dev Immunol. 2008;2008:742810. PMC2536507, F2
Automatic matches of the figure's words to Homo sapiens gene names (unchecked): TRAF3, TRAF6, IRF3

Caption: Pathogen recognition systems. The innate immune system senses viral pathogens by recognizing distinct pathogen-associated molecular patterns (PAMPs) using various pattern recognition receptors (PRRs). Two of the best-characterized virus-sensing PRRs include member of the Toll-like receptors (TLRs) and retinoic acid inducible gene-I- (RIG-I-) like receptors (RLRs) families. These PRRs couple the recognition of viral PAMPs to the induction of proinflammatory cytokines through various signaling cascades. The cytosolic RNA helicase receptors MDA5 and RIG-I initiate the cascade by recruiting the Cardif/TBK1 complex after sensing viral RNA. This activates the kinase TBK1 to phosphorylate interferon regulatory factor (IRF)-3 and IRF7, resulting in their nuclear translocation and the transcription of IFNα/β. The cell surface receptor TLR4, in partnership with CD14, couples the recognition of respiratory syncytial virus fusion protein [] to cytokine induction by signaling through the MyD88-dependent as well as the MyD88-independent pathways. The endosomal TLRs, TLR7, TLR8, and TLR9 also signal through MyD88 to activate inflammatory cytokines such as TNF, IL-6, and IFN-α/β. The other endosomal TLR (TLR3) signals through the MyD88-independent pathway via the TIR domain-containing adaptor molecule TRIF. Via TRIF, TLR3 signaling can activate NF-kB using TRAF6, and in addition, can induce type I IFN expression probably via TRAF3, TBK1, and IRF3.
